OR2A42 (Homo sapiens): relations recorded in Comparative Toxicogenomics Database

OR2A42 is affected by atrazine [PMID 22378314]; valproic acid [PMID 29154799].